MNXR105695: Y+LAT2 Utilized transport

Reaction: Na(+) [side 1] + L-phenylalanine [side 1] + L-tyrosine [side 2] = Na(+) [side 2] + L-phenylalanine [side 2] + L-tyrosine [side 1]
Mass and charge balanced. Transport between compartments.
Compounds:
- Na(+) (MNXM27; chebi:29101), Na, charge 1, SMILES [Na+]
- L-phenylalanine (MNXM741664; chebi:58095), C9H11NO2, charge 0, SMILES [NH3+][C@@H](CC1=CC=CC=C1)C(=O)[O-]
- L-tyrosine (MNXM76; chebi:58315), C9H11NO3, charge 0, SMILES [NH3+][C@@H](CC1=CC=C(O)C=C1)C(=O)[O-]

The same reaction in each source database:
- BiGG r1768 (Y+LAT2 Utilized transport): Sodium [cytosol] + L-Phenylalanine [cytosol] + L-Tyrosine [extracellular] = L-Tyrosine [cytosol] + Sodium [extracellular] + L-Phenylalanine [extracellular]
- VMH r1768: Sodium [extracellular] + L-tyrosine [cytosol] + L-phenylalanine [extracellular] => Sodium [cytosol] + L-phenylalanine [cytosol] + L-tyrosine [extracellular]
